ID2: pathway-derived functional interactions
Reactome functional interaction network. Organism: Homo sapiens.

ID2 is acted on by [expression control] ATF1, CREB1, EP300, FLI1, FOXA1, PBX3, RAD21, SIN3A, SP1, TAF1, TAL1, TBP.